# N-glycan precursor biosynthesis
KEGG module M00055
Class: Pathway modules > Glycan metabolism > Glycan biosynthesis

Reaction steps
1) Dolichyl phosphate => N-Acetyl-D-glucosaminyldiphosphodolichol. UDP-N-acetyl-alpha-D-glucosamine + Dolichyl phosphate <=> UMP + N-Acetyl-D-glucosaminyldiphosphodolichol (R05969, EC 2.7.8.15); catalysed by UDP-N-acetylglucosamine--dolichyl-phosphate N-acetylglucosaminephosphotransferase (ALG7, DPAGT1, K01001). Genes: human DPAGT1; budding yeast ALG7; Arabidopsis GPT, AT3G57220.
2) N-Acetyl-D-glucosaminyldiphosphodolichol => N,N'-Chitobiosyldiphosphodolichol. UDP-N-acetyl-D-glucosamine + N-Acetyl-D-glucosaminyldiphosphodolichol <=> UDP + N,N'-Chitobiosyldiphosphodolichol (R05970, EC 2.4.1.141); catalysed by beta-1,4-N-acetylglucosaminyltransferase (ALG13, K07432), beta-1,4-N-acetylglucosaminyltransferase (ALG14, K07441). Genes: human ALG13, ALG14; budding yeast ALG13, ALG14; Arabidopsis AT4G16710, AT4G18230.
3) N,N'-Chitobiosyldiphosphodolichol => (GlcNAc)2 (Man)1 (PP-Dol)1. GDP-D-mannose + N,N'-Chitobiosyldiphosphodolichol <=> GDP + G00003 (R05972, EC 2.4.1.142); catalysed by beta-1,4-mannosyltransferase (ALG1, K03842). Genes: human ALG1; budding yeast ALG1; Arabidopsis AT1G16570.
4) (GlcNAc)2 (Man)1 (PP-Dol)1 => (GlcNAc)2 (Man)2 (PP-Dol)1. GDP-D-mannose + G00003 <=> GDP + G00004 (R05973, EC 2.4.1.132); catalysed by alpha-1,3/alpha-1,6-mannosyltransferase (ALG2, K03843). Genes: human ALG2; budding yeast ALG2; Arabidopsis AT1G78800.
5) (GlcNAc)2 (Man)2 (PP-Dol)1 => (GlcNAc)2 (Man)3 (PP-Dol)1. GDP-D-mannose + G00004 <=> GDP + G00005 (R06238, EC 2.4.1.257); catalysed by alpha-1,3/alpha-1,6-mannosyltransferase (ALG2, K03843). Genes: human ALG2; budding yeast ALG2; Arabidopsis AT1G78800.
6) (GlcNAc)2 (Man)3 (PP-Dol)1 => (GlcNAc)2 (Man)4 (PP-Dol)1. G00005 + GDP-D-mannose <=> G10526 + GDP (R06127, EC 2.4.1.131); catalysed by alpha-1,2-mannosyltransferase (ALG11, K03844). Genes: human ALG11; budding yeast ALG11; Arabidopsis LEW3.
7) (GlcNAc)2 (Man)4 (PP-Dol)1 => (GlcNAc)2 (Man)5 (PP-Dol)1. G10526 + GDP-D-mannose <=> G00006 + GDP (R06128, EC 2.4.1.131); catalysed by alpha-1,2-mannosyltransferase (ALG11, K03844). Genes: human ALG11; budding yeast ALG11; Arabidopsis LEW3.
8) (GlcNAc)2 (Man)5 (PP-Dol)1 => (GlcNAc)2 (Man)6 (PP-Dol)1. Dolichyl phosphate D-mannose + G00006 <=> Dolichyl phosphate + G10595 (R06258, EC 2.4.1.258); catalysed by alpha-1,3-mannosyltransferase (ALG3, K03845). Genes: human ALG3; budding yeast ALG3; Arabidopsis ALG3.
9) (GlcNAc)2 (Man)6 (PP-Dol)1 => (GlcNAc)2 (Man)7 (PP-Dol)1. Dolichyl phosphate D-mannose + G10595 <=> Dolichyl phosphate + G10596 (R06259, EC 2.4.1.259); catalysed by alpha-1,2-mannosyltransferase (ALG9, K03846). Genes: human ALG9; budding yeast ALG9; Arabidopsis EBS3.
10) (GlcNAc)2 (Man)7 (PP-Dol)1 => (GlcNAc)2 (Man)8 (PP-Dol)1. Dolichyl phosphate D-mannose + G10596 <=> Dolichyl phosphate + G10597 (R06260, EC 2.4.1.260); catalysed by alpha-1,6-mannosyltransferase (ALG12, K03847). Genes: human ALG12; budding yeast ALG12; Arabidopsis ALG12.
11) (GlcNAc)2 (Man)8 (PP-Dol)1 => (GlcNAc)2 (Man)9 (PP-Dol)1. Dolichyl phosphate D-mannose + G10597 <=> Dolichyl phosphate + G00007 (R06261, EC 2.4.1.261); catalysed by alpha-1,2-mannosyltransferase (ALG9, K03846). Genes: human ALG9; budding yeast ALG9; Arabidopsis EBS3.
12) From the substrate of step 1: Dolichyl phosphate => Dolichyl beta-D-glucosyl phosphate. UDP-glucose + Dolichyl phosphate <=> UDP + Dolichyl beta-D-glucosyl phosphate (R01005, EC 2.4.1.117); catalysed by dolichyl-phosphate beta-glucosyltransferase (ALG5, K00729). Genes: human ALG5; budding yeast ALG5; Arabidopsis AT2G39630.
13) Dolichyl beta-D-glucosyl phosphate + (GlcNAc)2 (Man)9 (PP-Dol)1 => (Glc)1 (GlcNAc)2 (Man)9 (PP-Dol)1. Dolichyl D-glucosyl phosphate + G00007 <=> Dolichyl phosphate + G10598 (R06262, EC 2.4.1.267); catalysed by alpha-1,3-glucosyltransferase (ALG6, K03848). Genes: human ALG6; budding yeast ALG6; Arabidopsis AT5G38460.
14) (Glc)1 (GlcNAc)2 (Man)9 (PP-Dol)1 => (Glc)2 (GlcNAc)2 (Man)9 (PP-Dol)1. Dolichyl D-glucosyl phosphate + G10598 <=> Dolichyl phosphate + G10599 (R06263, EC 2.4.1.265); catalysed by alpha-1,3-glucosyltransferase (ALG8, K03849). Genes: human ALG8; budding yeast ALG8; Arabidopsis AT2G44660.
15) (Glc)2 (GlcNAc)2 (Man)9 (PP-Dol)1 => (Glc)3 (GlcNAc)2 (Man)9 (PP-Dol)1. Dolichyl D-glucosyl phosphate + G10599 <=> Dolichyl phosphate + G00008 (R06264, EC 2.4.1.256, 2.4.1.-); catalysed by alpha-1,2-glucosyltransferase (ALG10, K03850). Genes: human ALG10B, ALG10; budding yeast DIE2; Arabidopsis ALG10.

Required orthologs, block by block
1) UDP-N-acetylglucosamine--dolichyl-phosphate N-acetylglucosaminephosphotransferase (ALG7, DPAGT1, K01001)
2) complex of beta-1,4-N-acetylglucosaminyltransferase (ALG13, K07432) + beta-1,4-N-acetylglucosaminyltransferase (ALG14, K07441)
3) beta-1,4-mannosyltransferase (ALG1, K03842)
4) alpha-1,3/alpha-1,6-mannosyltransferase (ALG2, K03843)
5) alpha-1,2-mannosyltransferase (ALG11, K03844)
6) alpha-1,3-mannosyltransferase (ALG3, K03845)
7) alpha-1,2-mannosyltransferase (ALG9, K03846)
8) alpha-1,6-mannosyltransferase (ALG12, K03847)
9) alpha-1,2-mannosyltransferase (ALG9, K03846)
10) dolichyl-phosphate beta-glucosyltransferase (ALG5, K00729)
11) alpha-1,3-glucosyltransferase (ALG6, K03848)
12) alpha-1,3-glucosyltransferase (ALG8, K03849)
13) alpha-1,2-glucosyltransferase (ALG10, K03850)

Logical definition
K01001 (K07432+K07441) K03842 K03843 K03844 K03845 K03846 K03847 K03846 K00729 K03848 K03849 K03850

Organisms with the complete set
- 809 genomes: Animals 563, Plants 151, Fungi 93, Protists 2
- Including Homo sapiens (human), Mus musculus (house mouse), Drosophila melanogaster (fruit fly), Caenorhabditis elegans (nematode), Saccharomyces cerevisiae (budding yeast), Arabidopsis thaliana (thale cress)

Pathways
- N-Glycan biosynthesis (map00510)
- Metabolic pathways (map01100)
